Relations of Homo sapiens IFT22 in Comparative Toxicogenomics Database, through Pathway Commons
This database curates links between chemicals and genes. Its gene-to-gene pairs are inferred by rule, often only because both genes are linked to the same chemical, so the cited papers may not show a direct effect.

IFT22 has its state changed by AQP7 [PMID 11972053, 32406909]; AQP9 [PMID 11972053, 19341753, 32406909]; AS3MT [PMID 28537708, 32406909]; CTSL [PMID 23968587, 32406909]; GSTO1 [PMID 16930657, 32406909]; PNP [PMID 12928150, 19248796, 32406909]; SLCO1B1 [PMID 16479312, 32406909].
IFT22 is affected by (-)-demecolcine [PMID 23649840]; 17beta-estradiol [PMID 23019147]; Arsenic [PMID 25304211]; arsenite(3-) [PMID 32406909]; carbamazepine [PMID 25979313]; copper(II) sulfate [PMID 19549813]; cyclosporin A [PMID 20106945]; ethyl methanesulfonate [PMID 23649840]; formaldehyde [PMID 23649840]; hydralazine [PMID 17183730]; menadione [PMID 20044591]; methyl methanesulfonate [PMID 23649840]; rotenone [PMID 29955902]; valproic acid [PMID 17183730, 19101580, 23179753, 25979313, 28001369, 29154799].
IFT22 is in a complex with G3BP1.